# [125I]IRL1620
Type: peptide

Targets:
- ETB receptor [EDNRB] (agonist, full agonist; pKd 9.9-10.1; human; PMID 8301559)
- ETB receptor [Ednrb] (agonist, full agonist; pKd 9.8-10.1; rat; PMID 8301559)